slc2a7 role in establishing pigmentation in Xenopus
Organism: Xenopus tropicalis, Xenopus laevis
Type: Gene Ontology causal activity model

Activities:
1. activity of slc2a7 [mutant phenotype: PMID 33760303]
   is causally upstream of or within step 2 (pigment metabolic process involved in developmental pigmentation) [mutant phenotype: PMID 33760303]

2. pigment metabolic process involved in developmental pigmentation
   occurs in: pterinosome [PMID 33760303]

Gene products: slc2a7